Metal detoxification in Caenorhabditis elegans
Subsystem of Yilmaz2016 - Genome scale metabolic model - Caenorhabditis elegans (iCEL1273) (BioModels MODEL1604210000), a genome-scale metabolic model of Caenorhabditis elegans. It holds 2 reactions and 1 gene.

1. Glutathione:poly(4-glutamyl-cysteinyl)glycine 4-glutamylcysteinyltransferase
   Reduced glutathione <=> Phytochelatin + Glycine  (cytosol)
   Genes: pcs-1

Boundary reactions, cytosol, leaves the system: Phytochelatin.